Reaction: NADH + (9Z)-octadecenoate + 2 H(+) = cis-9-octadecenal + NAD(+) + H2O
Mass and charge balanced.

The same reaction in each source database:
- ModelSEED: H2O + NAD + 9-octadecenal = NADH + 2 H+ + Oleate

Names: aldehyde dehydrogenase [NAD(P)+]; ALDEHYDE-DEHYDROGENASE-NADORNOP+-RXN.c.metaexp.CPD-12667_NAD_NADH_OLEATE-CPD; ALDH; aldehyde:NAD(P)+ oxidoreductase; aldehyde dehydrogenase [NAD(P)(+)]
EC numbers: 1.2.1.5 (aldehyde dehydrogenase [NAD(P)(+)])
Source identifiers: ModelSEED rxn36474
MetaNetX MNXR181791
